2-tetradecylglycidic acid
Rattus norvegicus, Comparative Toxicogenomics Database, MeSH C021756

2-tetradecylglycidic acid results in increased expression of protein:
- Agt (PMID 10424880)

Interactions in context:
- 2-tetradecylglycidic acid inhibits the reaction [Bezafibrate results in increased expression of FABP1 protein] (PMID 2328261)

Effects on cell and tissue processes:
- 2-tetradecylglycidic acid inhibits the reaction [2-tetradecylglycidic acid results in increased regulation of organ growth], in Heart (PMID 10424880)
- 2-tetradecylglycidic acid results in increased regulation of organ growth, in Heart (PMID 10424880)
